Enzyme: cis-1,2-dihydro-1,2-dihydroxynaphthalene dehydrogenase
EC 1.3.1.29
Class: Oxidoreductases > Acting on the CH-CH group of donors > With NAD+ or NADP+ as acceptor
Systematic name: (1R,2S)-1,2-dihydronaphthalene-1,2-diol:NAD+ 1,2-oxidoreductase
Also called: (+)-cis-naphthalene dihydrodiol dehydrogenase; naphthalene dihydrodiol dehydrogenase; cis-dihydrodiol naphthalene dehydrogenase; cis-1,2-dihydronaphthalene-1,2-diol:NAD+ 1,2-oxidoreductase

## Reaction
- (1R,2S)-1,2-dihydronaphthalene-1,2-diol + NAD+ = naphthalene-1,2-diol + NADH + H+

## Reactions in KEGG
- cis-1,2-Dihydroxy-1,2-dihydro-8-methylnaphthalene + NAD+ <=> 1,2-Dihydroxy-8-methylnaphthalene + NADH + H+ (R06910)
- cis-1,2-Dihydroxy-1,2-dihydro-7-hydroxymethylnaphthalene + NAD+ <=> 1,2-Dihydroxy-7-hydroxymethylnaphthalene + NADH + H+ (R06931)
- Anthracene-cis-1,2-dihydrodiol + NAD+ <=> 1,2-Anthracenediol + NADH + H+ (R07705)
- cis-4,5-Dihydroxy-4,5-dihydropyrene + NAD+ <=> 4,5-Dihydroxypyrene + NADH + H+ (R09162)
- Benzo[a]pyrene-cis-9,10-dihydrodiol + NAD+ <=> 9,10-Dihydroxybenzo[a]pyrene + NADH + H+ (R09183)
- cis-1,2-Dihydronaphthalene-1,2-diol + NAD+ <=> Naphthalene-1,2-diol + NADH + H+ (R04115)

## Substrates
- (1R,2S)-1,2-dihydronaphthalene-1,2-diol; NAD+

## Products
- naphthalene-1,2-diol; NADH; H+

## Pathways
- Polycyclic aromatic hydrocarbon degradation (map00624)
- Naphthalene degradation (map00626)
- Metabolic pathways (map01100)
- Microbial metabolism in diverse environments (map01120)

## Comment
- Also acts, at half the rate, on cis-anthracene dihydrodiol and cis-phenanthrene dihydrodiol.

## Orthologs
- cis-1,2-dihydro-1,2-dihydroxynaphthalene/dibenzothiophene dihydrodiol dehydrogenase (nahB, doxE, K14582)

## History
- EC 1.3.1.29 created 1976

## References
- Patel TR and Gibson DT. Purification and propeties of (plus)-cis-naphthalene dihydrodiol dehydrogenase of Pseudomonas putida. J Bacteriol 119:879-88 (1974) PMID:4369091
